2,4,6-trichlorophenol + FADH2 + O2 = 2,6-dichlorobenzoquinone + FAD + chloride + H2O + H(+)
Rhea reaction RHEA:63412

Participants:
- 2,4,6-trichlorophenol [2,4,6-trichlorophenolate]: CHEBI:140426; formula C6H2Cl3O, charge -1; SMILES [O-]c1c(Cl)cc(Cl)cc1Cl
- FADH2 [FADH2(2−)]: CHEBI:58307; formula C27H33N9O15P2, charge -2; SMILES Cc1cc2c(cc1C)N(C[C@H](O)[C@H](O)[C@H](O)COP(=O)([O-])OP(=O)([O-])OC[C@H]1O[C@@H](n3cnc4c(N)ncnc43)[C@H](O)[C@@H]1O)c1[nH]c(=O)[nH]c(=O)c1N2
- O2 [dioxygen]: CHEBI:15379; formula O2, charge 0; SMILES O=O
- 2,6-dichlorobenzoquinone: CHEBI:147298; formula C6H2Cl2O2, charge 0; SMILES O=C1C=C(Cl)C(=O)C(Cl)=C1
- FAD [FAD(3−)]: CHEBI:57692; formula C27H30N9O15P2, charge -3; SMILES Cc1cc2nc3c(=O)[n-]c(=O)nc-3n(C[C@H](O)[C@H](O)[C@H](O)COP(=O)([O-])OP(=O)([O-])OC[C@H]3O[C@@H](n4cnc5c(N)ncnc54)[C@H](O)[C@@H]3O)c2cc1C
- chloride: CHEBI:17996; formula Cl, charge -1; SMILES [Cl-]
- H2O [water]: CHEBI:15377; formula H2O, charge 0; SMILES O
- H(+) [hydron]: CHEBI:15378; formula H, charge 1; SMILES [H+]
Reaction SMILES (left to right): [O-]C1=C(Cl)C=C(Cl)C=C1Cl.CC1=CC2=C(C=C1C)N(C[C@H](O)[C@H](O)[C@H](O)COP(=O)([O-])OP(=O)([O-])OC[C@H]1O[C@@H](N3C=NC4=C3N=CN=C4N)[C@H](O)[C@@H]1O)C1=C(N2)C(=O)NC(=O)N1.O=O>>O=C1C=C(Cl)C(=O)C(Cl)=C1.CC1=CC2=C(C=C1C)N(C[C@H](O)[C@H](O)[C@H](O)COP(=O)([O-])OP(=O)([O-])OC[C@H]1O[C@@H](N3C=NC4=C3N=CN=C4N)[C@H](O)[C@@H]1O)C1=NC(=O)[N-]C(=O)C1=N2.[Cl-].[H]O[H].[H+]
Status: approved, chemically balanced.
Cross-references: MetaCyc RXN-20721; KEGG R05449
Comment: RHEA:63412 part of RHEA:73231

Enzymes curated in Swiss-Prot (1 proteins, 1 organisms):
- Cupriavidus pinatubonensis (strain JMP 134 / LMG 1197) (Cupriavidus necator (strain JMP 134)): tcpA, 2,4,6-trichlorophenol monooxygenase (Q471I2; physiological direction left-to-right; experimental; PMID:14662756)

Literature: PMID:12057943, PMID:14662756, PMID:22949829
